Slco1b2 (MGI:MGI:1351899)
Organism: Mus musculus
Type: Gene Ontology causal activity model

Annotated activities:
- Slco1b2 has transmembrane transporter activity [PMID 10833452]
Other statements:
- Slco1b2 (located in plasma membrane) [PMID 10833452]